Text mining of the figure suggests these Homo sapiens genes: APC, GSK3B, CTNNB1, STAT3

Caption: ☆Preferential sites of action by capsaicin.
Paper: Inhibition of β-Catenin signaling suppresses pancreatic tumor growth by disrupting nuclear β-Catenin/TCF-1 complex: Critical role of STAT-3. Kartick C. Pramanik, et al. Oncotarget. 2015 May 10;6(13):11561-11574. PMC4484476, F7
Pathway figure: Inhibition of Beta-Catenin signaling suppresses pancreatic tumor growth by disrupting nuclear Beta-Catenin/TCF-1 complex: Critical role of STAT-3
